Mycophenolic acid (USAN/INN)
KEGG drug D05096

## Properties
Formula: C17H20O6
Exact mass: 320.1260
Mol weight: 320.34
Source: Penicillium brevicompactum

## Efficacy
Immunosuppressant, Inosine monophosphate dehydrogenase inhibitor

## Targets
IMPDH

## Pathways of the targets
Purine metabolism (hsa00230)

## Classification
Anatomical Therapeutic Chemical (ATC) classification > L ANTINEOPLASTIC AND IMMUNOMODULATING AGENTS > L04 IMMUNOSUPPRESSANTS > L04A IMMUNOSUPPRESSANTS > L04AA Selective immunosuppressants > L04AA06 Mycophenolic acid
Target-based classification of drugs > Enzymes > Oxidoreductases (EC1) > Dehydrogenases > IMPDH
Pharmacogenomic biomarkers [br08341.html] > Polymorphisms and mutations affecting drug response
Prodrugs [br08324.html]

## Comment
Same as: C20380
ATC code: L04AA06
Chemical structure group: DG00739
Product (DG00739): D00752<JP/US> D05094<US> D05095<US>

## Cross-references
CAS: 24280-93-1
PubChem: 47206821
PDB-CCD: MOA[PDBj]
LigandBox: D05096
NIKKAJI: J2.768E
